Protein carbonylation and insulin secretion in pre-T1D
Inflammatory Oxidative Stress Compounds Inhibit Insulin Secretion through Rapid Protein Carbonylation. Emma F. Saunders, et al. bioRxiv. 2025 Jul 26;NA(NA). PMC12330585, F7

A: Carbonylated proteins in exocytosis and endocytosis. Shown is a modified KEGG pathway diagram of the synaptic vesicle cycle (https://www.kegg.jp/pathway/map04721, reproduced with permission (56)), which involves the same families of proteins as insulin secretion at this level of detail. Proteins highlighted red were identified as enriched in one or more of the experiments described in this paper (Table S1). B: Cellular model of PC in T1D. Islet inflammation leads to both extracellular (exogenous, orange arrows) and intracellular (endogenous, purple arrows) sources of ROS, which lead to carbonylation of distinct but overlapping sets of proteins and both inhibit insulin secretion by ~50%. Original artwork by K.R. Schultz

Automatic matches of the figure's words to Homo sapiens gene names (unchecked): RAB3A, SNAP25, NSF, IFNG
Automatic matches of the figure's words to Mus musculus gene names (unchecked): Rab3a, Snap25, Nsf, cab, Il1, Ifng
